Reaction catalysed:
- AMP + H2O = D-ribose 5-phosphate + adenine
Rhea reactions: AMP + H2O = D-ribose 5-phosphate + adenine (RHEA:20129)

Swiss-Prot proteins (7 in 5 organisms):
- Escherichia coli (strain K12): amn (P0AE12), ppnN (P0ADR8)
- Escherichia coli O157:H7: amn (P0AE13), ppnN (P0ADS0)
- Escherichia coli O6:H1 (strain CFT073 / ATCC 700928 / UPEC): ppnN (P0ADR9)
- Pseudomonas aeruginosa (strain ATCC 15692 / DSM 22644 / CIP 104116 / JCM 14847 / LMG 12228 / 1C / PRS 101 / PAO1): PA4923 (P48636)
- Shigella flexneri: ppnN (P0ADS1)

This is EC 3.2.2.4, AMP nucleosidase.
Class: Hydrolases (EC 3.-.-.-) > Glycosylases (EC 3.2.-.-) > Hydrolyzing N-glycosyl compounds (EC 3.2.2.-)
